Regulog: PyrR - Chloroflexia
Species: Chloroflexia
Database: RegPrecise 3
Biological process: Pyrimidine metabolism
Effector: PyrR
Regulator family: RF00515
Regulator type: RNA regulatory element
Genomes: Herpetosiphon aurantiacus ATCC 23779 (4 genes); Chloroflexus aggregans DSM 9485 (3 genes); Chloroflexus sp. Y-400-fl (3 genes)

Regulated gene orthologs, most conserved first:
- pyrR (Uracil phosphoribosyltransferase (EC 2.4.2.9) / Pyrimidine operon regulatory protein PyrR): 3 of 3 genomes (Haur_3990, Cagg_3362, Chy400_2042)
- pyrB (Aspartate carbamoyltransferase (EC 2.1.3.2)): 3 of 3 genomes (Haur_3992, Cagg_3361, Chy400_2043)
- pyrC (Dihydroorotase (EC 3.5.2.3)): 2 of 3 genomes (Cagg_3360, Chy400_2044)
- clpC (ATP-dependent Clp protease, ATP-binding subunit ClpC): 1 of 3 genomes (Haur_3991)
